benzaldehyde
Rattus norvegicus, Comparative Toxicogenomics Database, MeSH C032175

Interactions in context:
- [AKR1B8 protein co-treated with NADP] affects the reduction of benzaldehyde (PMID 18845131)
- ALDH1A1 protein results in increased oxidation of benzaldehyde (PMID 10998257)
- ALDH1A7 protein results in increased oxidation of benzaldehyde (PMID 10998257)
- benzaldehyde inhibits the reaction [Metribolone binds to AR protein] (PMID 3695475)
